Curated chemical-gene interactions, Comparative Toxicogenomics Database
Organism: organism not stated

Interactions in context:
- the compound inhibits the reaction [Arsenic Trioxide results in increased activity of TOP1 protein] (PMID 15178684)

Effects on cell and tissue processes:
- the compound inhibits the reaction [Arsenic Trioxide results in increased apoptotic process] (PMID 15178684)
- the compound inhibits the reaction [Arsenic Trioxide results in increased DNA topoisomerase type II (double strand cut, ATP-hydrolyzing) complex] (PMID 15178684)

Compound: Caspase Inhibitors (MeSH D061945)
